Adaptive resistance and innate resistance
Blocking the PD-1/PD-L1 pathway in glioma: a potential new treatment strategy. Song Xue, et al. J Hematol Oncol. 2017;10:81. PMC5384128, F1

Adaptive resistance and innate resistance. (Left, adaptive resistance) Upon recognition of tumor antigens, TILs produce IFN-γ, which induces PD-L1 expression via nuclear NF-κB activation and the PKD2 signal pathway. In tumor hypoxia microenvironmental condition, HIF-1 regulates the expression of PD-L1 by binding directly to the hypoxia response element-4 in the PD-L1 proximal promoter. Upon binding to PD-1, PD-L1 delivers a suppressive signal to T cells, leading to T cell dysfunction. (Right, innate resistance) Tumor cell PD-L1 expression that might be related to oncogenic signaling pathways or oncogenic gene mutation as inherent in the tumor cell. Oncogenic signals (such as PI3K/Akt/mTOR, JAK/STAT 3, and EGFR/MAPK pathway) or oncogenic gene mutation (such as PTEN, ALK, and EGFR) upregulate PD-L1 expression on tumors as innate resistance. Abbreviations: IFN-γ interferon-γ, TILs tumor-infiltrating lymphocytes, NF-κB nuclear factor-kappaB, PI3K phosphatidylinositol 3-kinase, HIF-1 hypoxia inducible factor-1, JAK/STAT3 Janus kinase/signal transducer and activator of transcription 3, EGFR/MAPK epidermal growth factor receptor/mitogen-activated protein kinase, ALK anaplastic lymphoma kinase, PKD2 polycystin 2, PD-1 programmed death 1, PD-L1 programmed cell death-ligand 1, AKT protein kinase B, mTOR mammalian target of rapamycin, PTEN phosphatase and tensin homolog

Candidate Homo sapiens genes, from OCR of the figure and alias matching: MTOR, STAT3, EGFR, PTEN, ALK, PKD2
